Organism: Rattus norvegicus
Source: CORUM 5.0

Subunits:
Bet1
Gosr2
Stx5
Ykt6

Complex: SNARE complex (Ykt6, Stx5, Gosr2, Bet1)